EC 2.7.7.1: nicotinamide-nucleotide adenylyltransferase (BRENDA) (part 1 of 5)
Reaction: ATP + nicotinamide ribonucleotide = diphosphate + NAD+
Class: Transferases > Transferring phosphorus-containing groups > Nucleotidyltransferases
Synonyms: adenosine triphosphate-nicotinamide mononucleotide transadenylase, adenylyltransferase, nicotinamide mononucleotide, Arabidopsis thaliana nicotinate/nicotinamide mononucleotide adenyltransferase, AtNMNAT, ATP:NMN adenylyltransferase, diphosphopyridine nucleotide pyrophosphorylase, Drosophila NMNAT, hNMNAT, hNMNAT-1, hNMNAT-2, human nicotinamide mononucleotide adenylyl-transferase, More, NAD+ pyrophosphorylase, NadM-Nudix, NadR, NaMNAT, nicotinamide 5'-mononucleotide adenylyltransferase, nicotinamide 5'-mononucleotide adenylyltransferase-2, nicotinamide 5-mononucleotide adenylyltransferase-2, nicotinamide adenine dinucleotide pyrophosphorylase, nicotinamide mononucleotide adenylyl-transferase, nicotinamide mononucleotide adenylyltransferase, nicotinamide mononucleotide adenylyltransferase 1, nicotinamide mononucleotide adenylyltransferase 2, nicotinamide mononucleotide adenylyltransferase1, nicotinamide/nicotinic acid mononucleotide adenylyltransferase, nicotinate/nicotinamide mononucleotide adenyltransferase, NMN adenylyl transferase 1, NMN adenylyltransferase, NMN adenylyltransferase/ADP-ribose pyrophosphatase, NMN AT, NMN-adenylyltransferase, NMN/NaMN adenylyltransferase, NMN/NaMN adenylyltransferase 2, NMN/NaMN adenylyltransferase 3, NMNAT, NMNAT-2, NMNAT1, NMNAT2, NMNAT3, NMNATase, PNAT, pyridine nucleotide adenylyltransferase, yNMNAT-1, yNMNAT-2
BRENDA pathways: NAD metabolism
KEGG pathways: Nicotinate and nicotinamide metabolism
MetaCyc pathways: NAD biosynthesis from 2-amino-3-carboxymuconate semialdehyde; NAD biosynthesis from nicotinamide; NAD de novo biosynthesis I; NAD de novo biosynthesis III; NAD de novo biosynthesis IV (anaerobic); NAD salvage (plants); NAD salvage pathway I (PNC VI cycle); NAD salvage pathway II (PNC IV cycle); NAD salvage pathway III (to nicotinamide riboside); NAD salvage pathway IV (from nicotinamide riboside); NAD salvage pathway V (PNC V cycle)

Dahmen, W.; Webb, B.; Preiss, J. The deamido-diphosphopyridine nucleotide and diphosphopyridine nucleotide pyrophosphorylases of Escherichia coli and yeast (1967), Arch. Biochem. Biophys., 120, 440-450.
Organisms: Escherichia coli, Escherichia coli B / ATCC 11303, Saccharomyces cerevisiae
Protein: B [Escherichia coli, Escherichia coli B / ATCC 11303]; brewer's yeast [Saccharomyces cerevisiae]
Natural substrates and products: ATP + nicotinamide ribonucleotide <=> diphosphate + NAD+ [Escherichia coli, Saccharomyces cerevisiae, Escherichia coli B / ATCC 11303]
Substrates and products: ATP + 3-acetylpyridine-NAD+ -> ? (poor substrate) [Escherichia coli]; ATP + 3-acetylpyridine-NAD+ -> ? (reaction at 76% the rate of nicotinamide ribonucleotide) [Saccharomyces cerevisiae]; ATP + 3-pyridinealdehyde-NAD+ -> ? (poor substrate) [Escherichia coli]; ATP + 3-pyridinealdehyde-NAD+ -> ? (reaction at 28% the rate of nicotinamide ribonucleotide) [Saccharomyces cerevisiae]; ATP + nicotinamide ribonucleotide <=> diphosphate + NAD+ (best substrate) [Escherichia coli, Saccharomyces cerevisiae, Escherichia coli B / ATCC 11303]; ATP + nicotinamide ribonucleotide <=> diphosphate + NAD+ (reverse reaction at 17% the rate of deamido-NAD+-synthesis) [Escherichia coli, Escherichia coli B / ATCC 11303]; ATP + nicotinamide ribonucleotide <=> diphosphate + NAD+ (no substrates are deamino-NAD+, NADP+, adenosine diphosphoribose, 3-acetylpyridine-deamino-NAD+, 3-pyridinealdehyde-deamino-NAD+, alpha-isomer of NAD+, ITP, GTP, UTP, CTP, or TTP) [Escherichia coli, Saccharomyces cerevisiae, Escherichia coli B / ATCC 11303]; ATP + nicotinamide ribonucleotide <=> diphosphate + NAD+ (i.e. NMN or nicotinamide mononucleotide) [Escherichia coli, Saccharomyces cerevisiae, Escherichia coli B / ATCC 11303]; ATP + nicotinate ribonucleotide <=> diphosphate + nicotinic acid-adenine dinucleotide (best substrate) [Escherichia coli]; ATP + nicotinate ribonucleotide <=> diphosphate + nicotinic acid-adenine dinucleotide (i.e. nicotinate mononucleotide) [Escherichia coli, Saccharomyces cerevisiae]; ATP + nicotinate ribonucleotide <=> diphosphate + nicotinic acid-adenine dinucleotide (reaction at 77% the rate of nicotinamide ribonucleotide) [Saccharomyces cerevisiae]; deoxy-ATP + nicotinamide ribonucleotide -> ? [Escherichia coli, Saccharomyces cerevisiae]; deoxy-ATP + nicotinate ribonucleotide -> ? (reaction at 18% the rate of ATP) [Escherichia coli]; deoxy-ATP + nicotinate ribonucleotide -> ? (reaction at 30% the rate of ATP) [Saccharomyces cerevisiae]; nicotinate mononucleotide + ATP -> nicotinate adenine dinucleotide + diphosphate [Escherichia coli, Saccharomyces cerevisiae]
Metals and ions: KCl (activation, 25 mM, NAD+-synthesis, not deamido-NAD+-synthesis) [Escherichia coli]; Mg2+ (requirement) [Escherichia coli, Saccharomyces cerevisiae]
Activators (+): NH4Cl (activation, can substitute for KCl) [Escherichia coli]
Inhibitors (-): NAD+ (deamide-NAD+ as substrate) [Escherichia coli]
KM: 0.0045 mM for deamido-NAD+ (37°C, pH 7.5) [Escherichia coli]; 0.029 mM for deamido-NAD+ (37°C, pH 7.5) [Saccharomyces cerevisiae]; 0.06 mM for ATP (37°C, pH 7.5, + nicotinate ribonucleotide) [Saccharomyces cerevisiae]; 0.067-0.069 mM for NAD+ (37°C, pH 7.5) [Saccharomyces cerevisiae]; 0.08 mM for nicotinate ribonucleotide (37°C, pH 7.5) [Escherichia coli]; 0.13 mM for nicotinate ribonucleotide (37°C, pH 7.5) [Saccharomyces cerevisiae]; 0.147-0.2 mM for nicotinamide ribonucleotide [Saccharomyces cerevisiae]; 0.147-0.2 mM for nicotinamide ribonucleotide (37°C, pH 7.5) [Escherichia coli]; 0.27 mM for 3-acetylpyridine-NAD+ (37°C, pH 7.5) [Saccharomyces cerevisiae]; 0.37 mM for NAD+ (37°C, pH 7.5) [Escherichia coli]; 0.4 mM for nicotinamide ribonucleotide (37°C, pH 7.5) [Saccharomyces cerevisiae]; 0.5-0.52 mM for ATP (37°C, pH 7.5) [Escherichia coli]; 0.65 mM for diphosphate (37°C, pH 7.5) [Saccharomyces cerevisiae]; 0.74 mM for 3-pyridinealdehyde-NAD+ (37°C, pH 7.5) [Saccharomyces cerevisiae]; 1.1 mM for diphosphate (37°C, pH 7.5) [Escherichia coli]
Specific activity: 0.0038 µmol/min/mg (NAD+-synthesis) [Escherichia coli]; 0.004 µmol/min/mg (NAD+ as substrate) [Escherichia coli]; 0.024 µmol/min/mg (deamido-NAD+ as substrate) [Escherichia coli]; 0.068 µmol/min/mg (deamido-NAD+-synthesis) [Escherichia coli]; 3.3 µmol/min/mg (NAD+-synthesis) [Saccharomyces cerevisiae]; 3.85 µmol/min/mg (deamido-NAD+ as substrate) [Saccharomyces cerevisiae]; 5 µmol/min/mg (NAD+ as substrate, yeast) [Saccharomyces cerevisiae]; 7.3 µmol/min/mg (deamido-NAD+-synthesis) [Saccharomyces cerevisiae]
Temperature optimum: 37 °C (assay at) [Escherichia coli, Saccharomyces cerevisiae]
Thermal stability: 55 °C (5 min 54% loss of activity) [Escherichia coli]; 60 °C (5 min 39% loss of activity) [Saccharomyces cerevisiae]; 60 °C (5 min 95% loss of activity) [Escherichia coli]; 65 °C (5 min 65% loss of activity) [Saccharomyces cerevisiae]
Purification: partial [Escherichia coli, Saccharomyces cerevisiae]

Emanuelli, M.; Natalini, P.; Raffaelli, N.; Ruggieri, S.; Vita, A.; Magni, G. NAD biosynthesis in human placenta: purification and characterization of homogeneous NMN adenylyltransferase (1992), Arch. Biochem. Biophys., 298, 29-34.
Organisms: Homo sapiens
Reaction and mechanism: ATP + nicotinamide ribonucleotide = diphosphate + NAD+ (mechanism)
Natural substrates and products: ATP + nicotinamide ribonucleotide <=> diphosphate + NAD+ (key reaction of pyridine nucleotide metabolism)
Substrates and products: ATP + nicotinamide ribonucleotide <=> diphosphate + NAD+ (best substrate); ATP + nicotinamide ribonucleotide <=> diphosphate + NAD+ (strongly stereospecific: beta-, not alpha-anomer of nicotinamide ribonucleotide); ATP + nicotinamide ribonucleotide <=> diphosphate + NAD+ (i.e. NMN or nicotinamide mononucleotide); ATP + nicotinate ribonucleotide <=> diphosphate + nicotinic acid-adenine dinucleotide (i.e. nicotinate mononucleotide); ATP + nicotinate ribonucleotide <=> diphosphate + nicotinic acid-adenine dinucleotide (less efficient)
Metals and ions: Mg2+ (requirement)
Inhibitors (-): ADPribose (reverse reaction); beta-NMNH; Cd2+; Cr3+; Cu2+ (strong); Fe3+; Hg2+; no inhibition by pyrimidine or purine bases, oxy- and deoxynucleosides, cAMP, halogenated and methylated nucleobases, oxy- and deoxyribose, oxy- and deoxyribose 5-phosphate, D-alpha-glucose, D-alpha-glucose 1-phosphate, D-alpha-glucose 6-phosphate, D-alpha-glucose 1,6-diphosphate, D-alpha-fructose, D-alpha-fructose 1,6-diphosphate, alpha-nicotinamide ribonucleotide; product inhibition study
KM: 0.023 mM for ATP (37°C, pH 7.6); 0.038 mM for nicotinamide ribonucleotide (37°C, pH 7.6); 0.067-0.069 mM for NAD+ (37°C, pH 7.6); 0.125 mM for diphosphate (37°C, pH 7.6)
Specific activity: 9.1-10.2 µmol/min/mg
Localisation: nucleus
Source tissue: placenta
Subunits: tetramer (alpha4, 4 * 33000, SDS-PAGE, with or without 2-mercaptoethanol)
Molecular weight: 33000 Da (alpha4, 4 * 33000, SDS-PAGE, with or without 2-mercaptoethanol); 132000 Da (gel filtration)
pH optimum: 6-9 (plateau)
Temperature optimum: 37 °C (assay at)
pI: 4.7-4.8 (isoelectric focusing, LKB 8100 ampholine column filled with a linear gradient of glycerol containing 1% ampholine carrier ampholytes)
Stability: dithiothreitol and EDTA stabilize during purification; extremely labile in crude extracts, even in the presence of PMSF and sodium metabisulfite, EDTA or DTT does not stabilize; very sensitive to freeze-thawing, 50% glycerol stabilizes
Storage: -80°C, 1 mM DTT, 0.5 mM EDTA, 2 weeks; 4°C, in 50 mM potassium phosphate buffer, pH 7.4, 1 mM DTT, 1 mM KCl, 1 mM MgCl2, 0.5 mM EDTA, 1 mM PMSF, several months; high KCl concentrations stabilize during storage

Sestini, S.; Ricci, C.; Micheli, V.; Pompucci, G. Nicotinamide mononucleotide adenylyltransferase activity in human erythrocytes (1993), Arch. Biochem. Biophys., 302, 206-211.
Organisms: Homo sapiens
Natural substrates and products: ATP + nicotinamide ribonucleotide <=> diphosphate + NAD+
Substrates and products: ATP + nicotinamide ribonucleotide <=> diphosphate + NAD+ (i.e. NMN or nicotinamide mononucleotide); ATP + nicotinate ribonucleotide <=> diphosphate + nicotinic acid-adenine dinucleotide (i.e. nicotinate mononucleotide)
Metals and ions: Mg2+ (requirement)
Inhibitors (-): no inhibition by nicotinic acid and nicotinamide; nicotinamide ribonucleotide (strong, nicotinate ribonucleotide as substrate); nicotinate ribonucleotide (nicotinamide ribonucleotide as substrate)
KM: 0.147-0.2 mM for nicotinamide ribonucleotide (37°C, pH 7.6); 0.5-0.52 mM for ATP (37°C, pH 7.6)
Localisation: cytoplasm
Source tissue: erythrocyte
Temperature optimum: 37 °C (assay at)
Storage: -20°C, in stroma-free lysate: 30% loss of activity within 2-3 days, in washed erythrocytes: up to 1 month; 0-3°C, E. coli enzyme: 31 days stable, yeast enzyme: 22% loss of activity within 31 days
Purification: partial

Uhr, M.L.; Smulson, M. NMN adenylyltransferase: its association with chromatin and with poly(ADP-ribose) polymerase (1982), Eur. J. Biochem., 128, 435-443.
Organisms: Homo sapiens, Sus scrofa
Natural substrates and products: ATP + nicotinamide ribonucleotide <=> diphosphate + NAD+ [Homo sapiens, Sus scrofa]
Substrates and products: ATP + nicotinamide ribonucleotide <=> diphosphate + NAD+ (i.e. NMN or nicotinamide mononucleotide) [Homo sapiens, Sus scrofa]
Localisation: nucleus [Sus scrofa]; nucleus (chromatin-associated) [Homo sapiens]
Source tissue: HeLa cell [Homo sapiens]; liver [Sus scrofa]
Temperature optimum: 30 °C (assay at) [Homo sapiens]

Ting, H.H.; Whish, W.J.D. A preliminary study of immobilized NAD pyrophosphorylase (1980), Biochem. Soc. Trans., 8, 635.
Organisms: Sus scrofa
Natural substrates and products: ATP + nicotinamide ribonucleotide <=> diphosphate + NAD+
Substrates and products: ATP + nicotinamide ribonucleotide <=> diphosphate + NAD+ (i.e. NMN or nicotinamide mononucleotide)
Metals and ions: Mg2+ (requirement); Mg2+ (Km-value: 0.035 mM)
KM: 0.23 mM for ATP (+ nicotinamide ribonucleotide, immobilized enzyme); 0.28 mM for nicotinamide ribonucleotide (immobilized enzyme)
Specific activity: 0.11 µmol/min/mg (immobilized enzyme, reverse reaction)
Source tissue: liver

Atkinson, M.R.; Jackson, J.F.; Morton, R.K. Nicotinamide mononucleotide adenylyltransferase of pig-liver nuclei: the effects of nicotine mononucleotide concentration and pH on dinucleotide synthesis (1961), Biochem. J., 80, 318-323.
Organisms: Sus scrofa
Reaction and mechanism: ATP + nicotinamide ribonucleotide = diphosphate + NAD+ (mechanism)
Natural substrates and products: ATP + nicotinamide ribonucleotide <=> diphosphate + NAD+
Substrates and products: ATP + nicotinamide ribonucleotide <=> diphosphate + NAD+ (i.e. NMN or nicotinamide mononucleotide)
Metals and ions: Mg2+ (requirement)
KM: 0.0719 mM for NMN (25°C, pH 8.76); 0.0752 mM for NMN (25°C, pH 7.95); 0.0791 mM for NMN (25°C, pH 8.44); 0.0877 mM for NMN (25°C, pH 7.63); 0.0879 mM for NMN (25°C, pH 7.16); 0.105 mM for NMN (25°C, pH 6.21); 0.106 mM for NMN (25°C, pH 9.55); 0.108 mM for NMN (25°C, pH 6.66); 0.1129 mM for NMN (25°C, pH 9.4); 0.139 mM for NMN (25°C, pH 5.85); 0.18 mM for NMN (25°C, pH 10); 0.187 mM for NMN (25°C, pH 5.53); 0.201 mM for NMN (25°C, pH 9.77); 0.298 mM for NMN (25°C, pH 10.35); 0.336 mM for NMN (25°C, pH 10.55); 0.45 mM for NMN (25°C, pH 5.15); 0.594 mM for NMN (25°C, pH 4.95)
Localisation: nucleus
Source tissue: liver
Temperature optimum: 37 °C (assay at)
Storage: -15°C, several months

Ferro, A.M.; Kuehl, L. Adenosine triphosphate: nicotinamide mononucleotide adenylyltransferase of pig liver. Purification and properties (1975), Biochim. Biophys. Acta, 410, 285-298.
Organisms: Bos taurus, Rattus norvegicus, Sus scrofa
Natural substrates and products: ATP + nicotinamide ribonucleotide <=> diphosphate + NAD+ [Rattus norvegicus, Sus scrofa, Bos taurus]
Substrates and products: ATP + nicotinamide ribonucleotide <=> diphosphate + NAD+ (i.e. NMN or nicotinamide mononucleotide) [Rattus norvegicus, Sus scrofa, Bos taurus]
Metals and ions: Mg2+ (requirement) [Sus scrofa]
Inhibitors (-): NaCl (reverse reaction) [Sus scrofa]
KM: 0.088 mM for ATP (pH 8) [Sus scrofa]; 0.11 mM for ATP [Sus scrofa]; 0.12 mM for nicotinamide ribonucleotide [Sus scrofa]
Specific activity: 40 µmol/min/mg [Sus scrofa]
Source tissue: liver [Rattus norvegicus, Sus scrofa]
pI: 5 (pH-electrophoretic mobility curve) [Sus scrofa]
pH stability: 3.5-9.5 (10 min stable at 4°C) [Sus scrofa]
Thermal stability: 4 °C (10 min stable at pH 3.5-9.5) [Sus scrofa]
Stability: dithiothreitol stabilizes during purification [Sus scrofa]
Storage: -27°C, several months [Sus scrofa]
Purification: partial [Sus scrofa]

Lowe, G.; Tansley, G. The stereochemical course of nucleotidyl transfer catalysed by NAD pyrophosphorylase (1983), Eur. J. Biochem., 132, 117-120.
Organisms: Sus scrofa
Reaction and mechanism: ATP + nicotinamide ribonucleotide = diphosphate + NAD+ (mechanism)
Natural substrates and products: ATP + nicotinamide ribonucleotide <=> diphosphate + NAD+
Substrates and products: ATP + nicotinamide ribonucleotide <=> diphosphate + NAD+ (i.e. NMN or nicotinamide mononucleotide); ATP + nicotinamide ribonucleotide <=> diphosphate + NAD+ (stereochemistry: catalyses nucleotidyl transfer from adenosine (R)-5'-triphosphate to nicotinamide mononucleotide with inversion of configuration at the alpha-phosphate giving (S)-NAD+)
Metals and ions: Mg2+ (requirement); Mg2+ (MgATP2- is the reactive substrate)
Source tissue: liver

Cantarow, W.; Stollar, B.D. Nicotinamide mononucleotide adenylytransferase, a nonhistone chromatin protein. Purification and properties of the chicken erythrocyte enzyme (1977), Arch. Biochem. Biophys., 180, 26-34.
Organisms: Anser sp., Frog, Gadidae, Gallus gallus, Meleagris gallopavo, pheasant
Natural substrates and products: ATP + nicotinamide ribonucleotide <=> diphosphate + NAD+ [Gallus gallus, Meleagris gallopavo, Frog, Anser sp., pheasant, Gadidae]
Substrates and products: ATP + nicotinamide ribonucleotide <=> diphosphate + NAD+ (i.e. NMN or nicotinamide mononucleotide) [Gallus gallus, Meleagris gallopavo, Frog, Anser sp., pheasant, Gadidae]; ATP + nicotinate ribonucleotide <=> diphosphate + nicotinic acid-adenine dinucleotide (i.e. nicotinate mononucleotide) [Gallus gallus, Meleagris gallopavo, Frog, Anser sp., pheasant, Gadidae]
Specific activity: 31 µmol/min/mg (purification step: DEAE-Sephadex column, erythrocytes) [Gallus gallus]
Localisation: nucleus [Gallus gallus]
Source tissue: blood [Gallus gallus, Frog, Anser sp., pheasant, Gadidae]; erythrocyte [Gallus gallus]; kidney [Gallus gallus]; liver [Gallus gallus]; thymus [Gallus gallus]
Molecular weight: 300000 Da (gel filtration) [Gallus gallus]
pH optimum: 6-9 (erythrocytes) [Gallus gallus]
Temperature optimum: 55 °C (erythrocytes) [Gallus gallus]
Temperature range: 30-65 °C (about half-maximal activity at 30°C and about 60% of maximal activity at 65°C, erythrocytes) [Gallus gallus]
pI: 5.5 (isoelectric focusing with either pH 3-10 or pH 4-6 gradient, erythrocytes) [Gallus gallus]
Stability: concentration procedures including lyophilization, dialysis against solid sucrose, membrane ultrafiltration lead to marked loss of activity [Gallus gallus]
Storage: 4°C, 0.3-0.5 mg/ml protein in 0.1-0.3 M NaCl, 1 mM DTT, several months [Gallus gallus]
Purification: erythrocytes, partial [Gallus gallus]; partial [Meleagris gallopavo, Anser sp., pheasant]

Ruggieri, S.; Gregori, L.; Natalini, P.; Vita, A.; Magni, G. Recent observations on the structure and the properties of yeast NMN adenylyltransferase (1988), Experientia, 44, 27-29.
Organisms: Saccharomyces cerevisiae
Protein: baker's yeast
Natural substrates and products: ATP + nicotinamide ribonucleotide <=> diphosphate + NAD+
Substrates and products: ATP + nicotinamide ribonucleotide <=> diphosphate + NAD+ (i.e. NMN or nicotinamide mononucleotide); ATP + nicotinate ribonucleotide <=> diphosphate + nicotinic acid-adenine dinucleotide (i.e. nicotinate mononucleotide)
Specific activity: 16 µmol/min/mg
Localisation: nucleus
Source tissue: seed
Post-translational modification: glycoprotein (2% carbohydrates)
Molecular weight: 200000 Da (gel filtration)
Stability: bovine serum albumin stabilizes
Purification: FPLC reveals microheterogeneity, possibly through poly-ADP-ribosylation of the enzyme

Natalini, P.; Ruggieri, S.; Raffaelli, N.; Magni, G. Nicotinamide mononucleotide adenylyltransferase. Molecular and enzymatic properties of the homogeneous enzyme from bakers yeast (1986), Biochemistry, 25, 3725-3729.
Organisms: Saccharomyces cerevisiae
Protein: baker's yeast
Natural substrates and products: ATP + nicotinamide ribonucleotide <=> diphosphate + NAD+
Substrates and products: ATP + nicotinamide ribonucleotide <=> diphosphate + NAD+ (best substrate); ATP + nicotinamide ribonucleotide <=> diphosphate + NAD+ (i.e. NMN or nicotinamide mononucleotide); ATP + nicotinate ribonucleotide <=> diphosphate + nicotinic acid-adenine dinucleotide (i.e. nicotinate mononucleotide); ATP + nicotinate ribonucleotide <=> diphosphate + nicotinic acid-adenine dinucleotide (less efficient)
Inhibitors (-): diphosphate (product inhibition)
KM: 0.000019 mM for NMN (37°C, pH 7.6); 0.11 mM for ATP (37°C, pH 7.6); 0.147-0.2 mM for nicotinamide ribonucleotide (37°C, pH 7.6); 5 mM for nicotinate ribonucleotide (37°C, pH 7.6)
Specific activity: 2.8 µmol/min/mg (purification step: Matrix Gel Green A)
Post-translational modification: glycoprotein (2% carbohydrates)
Subunits: tetramer (alpha4, 4 * 50000, SDS-PAGE, with or without 2-mercaptoethanol)
Molecular weight: amino acid composition; 50000 Da (alpha4, 4 * 50000, SDS-PAGE, with or without 2-mercaptoethanol); 200000 Da (gel filtration); 200000 Da (sucrose density gradient centrifugation)
pH optimum: 7.8-8.4
Temperature optimum: 37 °C (assay at)
pI: 6.2 (in the presence of 4 M urea, multiple pIs in its absence at pH 4.2, 4.9 and 6.2)
Stability: bovine serum albumin stabilizes
Storage: -20°C, in 20 mM HEPES buffer, pH 7.5, about 20% loss of activity within 1 month; 4°C, in 20 mM HEPES buffer, pH 7.5, about 30% loss of activity within 2 weeks

Magni, G.; Natalini, P.; Santarelli, I.; Vita, A.; Raffaelli, N.; Ruggieri, S. NAD pyrophosphorylase from yeast chromatin. Purification and properties (1987), Basic Appl. Histochem., 31, 255-271.
Organisms: Saccharomyces cerevisiae
Protein: baker's yeast
Natural substrates and products: ATP + nicotinamide ribonucleotide <=> diphosphate + NAD+
Substrates and products: ATP + nicotinamide ribonucleotide <=> diphosphate + NAD+ (i.e. NMN or nicotinamide mononucleotide)
KM: 0.000019 mM for NMN; 0.11 mM for ATP; 0.147-0.2 mM for nicotinamide ribonucleotide; 5 mM for nicotinate ribonucleotide
Post-translational modification: glycoprotein (possibly ADP-ribosylated); glycoprotein (2% carbohydrates)
Subunits: tetramer (alpha4, 4 * 50000, SDS-PAGE, with or without 2-mercaptoethanol)
Molecular weight: 50000 Da (alpha4, 4 * 50000, SDS-PAGE, with or without 2-mercaptoethanol); 200000 Da (gel filtration); 200000 Da (sucrose density gradient centrifugation)

Natalini, P.; Santarelli, I.; Ruggieri, S.; Magni, G. NMN adenylyltransferase from bakers' yeast: further properties (1986), Ital. J. Biochem., 35, 150A-152A.
Organisms: Saccharomyces cerevisiae
Protein: baker's yeast
Natural substrates and products: ATP + nicotinamide ribonucleotide <=> diphosphate + NAD+
Substrates and products: ATP + nicotinamide ribonucleotide <=> diphosphate + NAD+ (i.e. NMN or nicotinamide mononucleotide)
Metals and ions: Mg2+ (requirement)
Subunits: tetramer (alpha4, 4 * 50000, SDS-PAGE, with or without 2-mercaptoethanol)
Molecular weight: 50000 Da (alpha4, 4 * 50000, SDS-PAGE, with or without 2-mercaptoethanol); 200000 Da (gel filtration)
pH optimum: 7.8-8.4

Kono, M.; Shimizu, C.; Matsui, T.; Matsuura, F. Purification of NAD pyrophosphorylase from muscle of skipjack and its properties (1978), Nippon Suisan Gakkaishi, 44, 379-384.
Organisms: Katsuwonus pelamis
Protein: skipjack tuna
Natural substrates and products: ATP + nicotinamide ribonucleotide <=> diphosphate + NAD+
Substrates and products: ATP + nicotinamide ribonucleotide <=> diphosphate + NAD+ (i.e. NMN or nicotinamide mononucleotide); ATP + nicotinate D-ribonucleotide -> diphosphate + deamino-NAD+
Metals and ions: Co2+; divalent cations (requirement, particularly Mg2+, Co2+ and Ni2+, strong inhibition by some metal ions); Mg2+ (requirement); Mn2+; Ni2+; Zn2+
Inhibitors (-): beta-naphthoquinone 4-sulfonate (strong); Metal ions (strong, Mg2+, Ni2+ or Co2+ activates); N-bromosuccinimide (strong)
KM: 0.08 mM for nicotinate D-ribonucleotide (nicotinamide ribonucleotide); 0.11 mM for ATP; 0.22 mM for diphosphate; 0.25 mM for NAD+
Localisation: nucleus
Source tissue: muscle
Molecular weight: 200000 Da (gel filtration)
pH optimum: 7-10 (broad)
pI: 4.2

Balducci, E.; Orsomando, G.; Polzonetti, V.; Vita, A.; Emanuelli, M.; Raffaelli, N.; Ruggieri, S.; Magni, G.; Natalini, P. NMN adenylyltransferase from bull testis: purification and properties (1995), Biochem. J., 310, 395-400.
Organisms: Bos taurus
Natural substrates and products: ATP + nicotinamide ribonucleotide -> diphosphate + NAD+
Substrates and products: ATP + beta-NMNH <=> diphosphate + ?; ATP + nicotinamide ribonucleotide <=> diphosphate + NAD+ (i.e. NMN or nicotinamide mononucleotide); ATP + nicotinate ribonucleotide <=> diphosphate + nicotinic acid-adenine dinucleotide (i.e. nicotinate mononucleotide)
Inhibitors (-): Ag2+ (IC50: 0.037 mM); Cd2+ (IC50: 0.2 mM); Cr3+ (IC50: 0.1 mM); Cu2+ (IC50: 0.025 mM); Hg2+ (IC50: 0.017 mM)
IC50: 0.017 mM for Hg2+ (IC50: 0.017 mM); 0.025 mM for Cu2+ (IC50: 0.025 mM); 0.037 mM for Ag2+ (IC50: 0.037 mM); 0.1 mM for Cr3+ (IC50: 0.1 mM); 0.2 mM for Cd2+ (IC50: 0.2 mM)
KM: 0.023 mM for ATP (37°C, pH 7.4); 0.11 mM for NMN (37°C, pH 7.4); 0.15 mM for nicotinic acid mononucleotide (37°C, pH 7.4); 0.167 mM for diphosphate (37°C, pH 7.4); 0.37 mM for NAD+ (37°C, pH 7.4); 0.625 mM for beta-NMNH (37°C, pH 7.4); 0.91 mM for nicotinic acid-adenine dinucleotide (37°C, pH 7.4)
Specific activity: 16.7 µmol/min/mg (purification step: TSK phenyl-5PW)
Source tissue: testis
Subunits: tetramer (alpha4, 4 * 33000, SDS-PAGE, no disulfide interchain bonds)
Molecular weight: 33000 Da (alpha4, 4 * 33000, SDS-PAGE, no disulfide interchain bonds); 133000 Da (gel filtration)
pH range: 3-11.3
pI: 6.2 (isoelectric focusing)
pH stability: 3 (inactivation below pH 3 is irreversible)
Storage: -20°C, 0.5% v/v Triton X-100, 50 mM sodium phosphte buffer, pH 6.8, 0.5 M NaCl, 100% activity after 3 months; 4°C, 0.5% (v/v) Triton X-100, 50 mM sodium phosphate buffer, pH 6.8, 0.5 M NaCl, 80% activity after 3 months

Balducci, E.; Emanuelli, M.; Raffaelli, N.; Ruggieri, S.; Amici, A.; Magni, G.; Orsomando, G.; Polzonetti, V.; Natalini, P. Assay methods for nicotinamide mononucleotide adenylyltransferase of wide applicability (1995), Anal. Biochem., 228, 64-68.
Organisms: Bos taurus
Natural substrates and products: ATP + nicotinamide ribonucleotide -> diphosphate + NAD+
Substrates and products: ATP + nicotinamide ribonucleotide <=> diphosphate + NAD+ (i.e. NMN or nicotinamide mononucleotide)
pH optimum: 7.4

Raffaelli, N.; Sorci, L.; Amici, A.; Emanuelli, M.; Mazzola, F.; Magni, G. Identification of a novel human nicotinamide mononucleotide adenylyltransferase (2002), Biochem. Biophys. Res. Commun., 297, 835-840.
Organisms: Homo sapiens
Natural substrates and products: ATP + nicotinamide ribonucleotide -> diphosphate + NAD+
Substrates and products: ATP + nicotinamide ribonucleotide <=> diphosphate + NAD+ (i.e. NMN or nicotinamide mononucleotide); ATP + nicotinate ribonucleotide <=> diphosphate + nicotinic acid-adenine dinucleotide (i.e. nicotinate mononucleotide)
Metals and ions: divalent cations; Mg2+ (optimal concentration of NMNAT-2 is 0.3 mM)
Activators (+): dithiothreitol (stimulates the catalytic activity of NMNAT-2 up to 30%)
KM: 0.023 mM for ATP; 0.036 mM for ATP; 0.116 mM for nicotinic acid mononucleotide
Specific activity: 15 µmol/min/mg (NMNAT-2)
Subunits: monomer (1 * 36800, SDS-PAGE, recombinant NMNAT-2 with a 6 x His-tag)
Molecular weight: 33000 Da (gel filtration, recombinant NMNAT-2 with a 6 x His-tag); 34400 Da (calculated from nucleic acid sequence, NMNAT-2); 36800 Da (1 * 36800, SDS-PAGE, recombinant NMNAT-2 with a 6 x His-tag)
pH optimum: 6-9 (recombinant NMNAT-2)
Stability: dithiothreitol stabalizes enzyme NMNAT-2
Cloning: expression in Escherichia coli, NMNAT-2 with a 6 x His-tag; overexpression in HeLa and HEK293 cells as GFP-fusion protein
Purification: recombinant enzyme NMNAT-2

Zhang, X.; Kurnasov, O.V.; Karthikeyan, S.; Grishin, N.V.; Osterman, A.L.; Zhang, H. Structural characterization of a human cytosolic NMN/NaMN adenylyltransferase and implication in human NAD biosynthesis (2003), J. Biol. Chem., 278, 13503-13511.
Organisms: Homo sapiens
Natural substrates and products: ATP + nicotinamide ribonucleotide -> diphosphate + NAD+
Substrates and products: ATP + nicotinamide ribonucleotide <=> diphosphate + NAD+ (i.e. NMN or nicotinamide mononucleotide); ATP + nicotinate ribonucleotide <=> diphosphate + nicotinic acid-adenine dinucleotide (i.e. nicotinate mononucleotide)
Localisation: cytoplasm (PNAT-3); mitochondrion (PNAT-3); nucleus (PNAT-1 and PNAT-2)
Source tissue: kidney (PNAT-3 weak); lung (PNAT-3); placenta (PNAT-3 weak); spleen (PNAT-3)
Crystal structure: hanging drop vapor diffusion method, 20 mg/ml protein mixed with an equal volume of reservoir solution containing 100 mM sodium cacodylate, pH 6-7, 200 mM Li2SO4 and 20-25% polyethylene glycol 400
Cloning: overexpression in Escherichia coli of PNAT-3 with a His-tag

Garavaglia, S.; D'Angelo, I.; Emanuelli, M.; Carnevali, F.; Pierella, F.; Magni, G.; Rizzi, M. Structure of human NMN adenylyltransferase. A key nuclear enzyme for NAD homeostasis (2002), J. Biol. Chem., 277, 8524-8530.
Organisms: Homo sapiens
Protein: NMNAT1 (Q9HAN9)
Natural substrates and products: ATP + nicotinamide ribonucleotide -> diphosphate + NAD+
Substrates and products: ATP + nicotinamide ribonucleotide <=> diphosphate + NAD+ (i.e. NMN or nicotinamide mononucleotide); ATP + nicotinate ribonucleotide <=> diphosphate + nicotinic acid-adenine dinucleotide (i.e. nicotinate mononucleotide)
Subunits: hexamer (alpha/beta-topology subunits, X-ray crystallography, barrel-like hexamer)
Crystal structure: hanging drop vapor diffusion method, 20 mg/ml protein mixed with an equal volume of reservoir solution containing 1.8 M ammonium sulfate, 0.1 M Tris, pH 8 and 4% v/v isopropyl alcohol, 4-5 days at 20°C, monoclinic space group P21 if 20% glycerol is used, hexagonal space group P6322 if light paraffin oil is used

Zhou, T.; Kurnasov, O.; Tomchick, D.R.; Binns, D.D.; Grishin, N.V.; Marquez, V.E.; Osterman, A.L.; Zhang, H. Structure of human nicotinamide/nicotinic acid mononucleotide adenylyltransferase. Basis for the dual substrate specificity and activation of the oncolytic agent tiazofurin (2002), J. Biol. Chem., 277, 13148-13154.
Organisms: Homo sapiens
Protein: NMNAT1 (Q9HAN9)
Natural substrates and products: ATP + nicotinamide ribonucleotide -> diphosphate + NAD+
Substrates and products: ATP + nicotinamide ribonucleotide <=> diphosphate + NAD+ (i.e. NMN or nicotinamide mononucleotide); ATP + nicotinate ribonucleotide <=> diphosphate + nicotinic acid-adenine dinucleotide (i.e. nicotinate mononucleotide); tiazofurin + ATP -> tiazofurin adenine dinucleotide + diphosphate
Subunits: hexamer (alpha/beta-topology subunits, X-ray crystallography, barrel-like hexamer)
Crystal structure: hanging drop vapor diffusion method, 25 mg/ml protein in 100 mM HEPES, pH 7.2, 0.5 M NaCl, 2 mM dithiothreitol, 1 mM EDTA and 0.03% Brij-35 was incubated with 10 mM NAD+ and then mixed with an equal volume of reservoir solution containing 0.1 mM sodium acetate, pH 4.2-6.4 and 1.6-1.8 mM sodium formate at 20°C for 1-2 weeks, monoclinic space group P21
Cloning: expression in Escherichia coli BL21 with a 6 x His-tag

Emanuelli, M.; Carnevali, F.; Saccucci, F.; Pierella, F.; Amici, A.; Raffaelli, N.; Magni, G. Molecular cloning, chromosomal localization, tissue mRNA levels, bacterial expression, and enzymatic properties of human NMN adenylyltransferase (2001), J. Biol. Chem., 276, 406-412.
Organisms: Homo sapiens
Protein: NMNAT1 (Q9HAN9)
Natural substrates and products: ATP + nicotinamide ribonucleotide -> diphosphate + NAD+
Substrates and products: ATP + nicotinamide ribonucleotide <=> diphosphate + NAD+ (i.e. NMN or nicotinamide mononucleotide); ATP + nicotinate ribonucleotide <=> diphosphate + nicotinic acid-adenine dinucleotide (i.e. nicotinate mononucleotide); deoxy-ATP + nicotinamide ribonucleotide -> ?
Metals and ions: Co2+; Mg2+; Mn2+; Ni2+; Zn2+
KM: 0.023 mM for NMN (37°C); 0.036 mM for ATP (37°C); 0.116 mM for nicotinic acid mononucleotide (37°C); 0.45 mM for dATP (37°C)
Specific activity: 15.4 µmol/min/mg (recombinant enzyme, purification step: Superose 12, with dATP as substrate); 51 µmol/min/mg (recombinant enzyme, purification step: Superose 12, with NMN and ATP as substrate); 76.5 µmol/min/mg (recombinant enzyme, purification step: Superose 12, with nicotinic acid mononucleotide as substrate)
Source tissue: placenta
Molecular weight: 31900 Da (calculated from nucleic acid sequence)
Cloning: expression in Escherichia coli BL21

Werner, E.; Ziegler, M.; Lerner, F.; Schweiger, M.; Heinemann, U. Crystal structure of human nicotinamide mononucleotide adenylyltransferase in complex with NMN (2002), FEBS Lett., 516, 239-244.
Organisms: Homo sapiens
Protein: NMNAT1 (Q9HAN9)
Natural substrates and products: ATP + nicotinamide ribonucleotide -> diphosphate + NAD+
Substrates and products: ATP + nicotinamide ribonucleotide <=> diphosphate + NAD+ (i.e. NMN or nicotinamide mononucleotide)
Source tissue: placenta
Subunits: hexamer (alpha/beta-topology subunits, X-ray crystallography, barrel-like hexamer)
Molecular weight: 31900 Da